A compound

[Properties]
  Formula: N2
  Exact mass: 28.0061
  Mol weight: 28.01

[Reactions]
  this compound + 2 e- + 2 H+ <=> Diimine (R02802, EC 1.18.6.1)
  this compound + 2 Ferricytochrome c + H2O <=> Nitrous oxide + 2 Ferrocytochrome c + 2 H+ (R02804, EC 1.7.2.4)
  16 ATP + this compound + 8 Reduced ferredoxin + 8 H+ + 16 H2O <=> 16 Orthophosphate + 16 ADP + 8 Oxidized ferredoxin + 2 Ammonia + Hydrogen (R05185, EC 1.18.6.1)
  16 ATP + this compound + 4 Reduced flavodoxin + 16 H2O <=> 16 Orthophosphate + 16 ADP + 4 Oxidized flavodoxin + 2 Ammonia + Hydrogen (R05186, EC 1.19.6.1)
  Hydrazine + 4 Ferricytochrome c <=> this compound + 4 Ferrocytochrome c (R07174, EC 1.7.2.8)
  4-(Nitrosoamino)-1-(3-pyridinyl)-1-butanone + H2O <=> 4-Hydroxy-1-(3-pyridinyl)-1-butanone + this compound + H2O (R09435)
  alpha-[3-(Nitrosoamino)propyl]-3-pyridinemethanol + H2O <=> 1-(3-Pyridinyl)-1,4-butanediol + this compound + H2O (R09436)
  Nitric oxide + Azide <=> Nitrous oxide + this compound (R09808, EC 1.7.1.14)
  2 Nitric oxide <=> this compound + Oxygen (R09996)
  12 Reduced ferredoxin + 12 H+ + this compound + 40 ATP + 40 H2O <=> 12 Oxidized ferredoxin + 3 Hydrogen + 2 Ammonia + 40 ADP + 40 Orthophosphate (R12084, EC 1.18.6.2)

[Pathways]
  Nitrogen metabolism (map00910)
  Metabolic pathways (map01100)
  Microbial metabolism in diverse environments (map01120)
  Nitrogen cycle (map01310)
  Two-component system (map02020)
  Phosphotransferase system (PTS) (map02060)

[Modules]
  Nitrogen fixation, nitrogen => ammonia (M00175)
  Denitrification, nitrate => this compound (M00529)
  Anammox, nitrite + ammonia => this compound (M00973)
  Nitrogen cycle (M01069)

This compound is Nitrogen.
KEGG compound C00697
Also called: N2

[Comment]
  Same as: D00083

[Cross-references]
  CAS: 7727-37-9
  PubChem: 3965
  ChEBI: 17997
  PDB-CCD: HDZ[PDBj]
  J-GLOBAL: J44.424C
